# FCGR2A
Organism: Homo sapiens
Protein name: Low affinity immunoglobulin gamma Fc region receptor II-a

Ligands in cell-cell communication lists:
1. CXCL9 (C-X-C motif chemokine 9): listed by CellPhoneDB (via LIANA), CellTalkDB, LIANA consensus; PMID 32103204
2. SEMA3G (Semaphorin-3G): listed by Cellinker (via LIANA), LIANA consensus, NicheNet v2
3. LCN2 (Neutrophil gelatinase-associated lipocalin): listed by Cellinker (via LIANA), NicheNet v2
4. SYK (Tyrosine-protein kinase SYK): listed by CellTalkDB, LRdb; PMID 9632805
5. CRP (C-reactive protein): listed by ConnectomeDB2025; PMID 27207525, 33790888
6. LGALS3 (Galectin-3): listed by NicheNet v1; predicted
7. PIK3CB (Phosphatidylinositol 4,5-bisphosphate 3-kinase catalytic subunit beta isoform): listed by NicheNet v1; predicted